MNXR193714: reaction in the MetaNetX namespace

Reaction: beta-D-GlcA-(1->4)-alpha-D-Gal-(1->6)-alpha-D-Man-(1->2)-alpha-D-Man-(1->3)-alpha-D-GalNAc-PP-Und + an NDP-D-ribose = beta-D-Ribf-(1->4)-beta-D-GlcA-(1->4)-alpha-D-Gal-(1->6)-alpha-D-Man-(1->2)-alpha-D-Man-(1->3)-alpha-D-GalNAc-PP-Und + H(+) + a nucleoside diphosphate
Mass and charge balanced.
Compounds:
- beta-D-GlcA-(1->4)-alpha-D-Gal-(1->6)-alpha-D-Man-(1->2)-alpha-D-Man-(1->3)-alpha-D-GalNAc-PP-Und (MNXM1132767; metacycM:CPD-24150), C87H140NO33P2, charge -3, SMILES CC(=O)N[C@H]1[C@@H](OP(=O)([O-])OP(=O)([O-])OC/C=C(/C)CC/C=C(/C)CC/C=C(/C)CC/C=C(/C)CC/C=C(/C)CC/C=C(/C)CC/C=C(/C)CC/C=C(/C)CC/C=C(\C)CC/C=C(\C)CCC=C(C)C)O[C@H](CO)[C@H](O)[C@@H]1O[C@H]1O[C@H](CO)[C@@H](O)[C@H](O)[C@@H]1O[C@H]1O[C@H](CO[C@H]2O[C@H](CO)[C@H](O[C@@H]3O[C@H](C(=O)[O-])[C@@H](O)[C@H](O)[C@H]3O)[C@H](O)[C@H]2O)[C@@H](O)[C@H](O)[C@@H]1O
- an NDP-D-ribose (MNXM1134087; metacycM:CPD-23804), C10H16O13P2*2, charge -2, SMILES [*][C@@H]1[C@H](O)[C@@H](COP(=O)([O-])OP(=O)([O-])OC2O[C@H](CO)[C@@H](O)[C@H]2O)O[C@H]1[*]
- beta-D-Ribf-(1->4)-beta-D-GlcA-(1->4)-alpha-D-Gal-(1->6)-alpha-D-Man-(1->2)-alpha-D-Man-(1->3)-alpha-D-GalNAc-PP-Und (MNXM1132771; metacycM:CPD-24155), C92H148NO37P2, charge -3, SMILES CC(=O)N[C@H]1[C@@H](OP(=O)([O-])OP(=O)([O-])OC/C=C(/C)CC/C=C(/C)CC/C=C(/C)CC/C=C(/C)CC/C=C(/C)CC/C=C(/C)CC/C=C(/C)CC/C=C(/C)CC/C=C(\C)CC/C=C(\C)CCC=C(C)C)O[C@H](CO)[C@H](O)[C@@H]1O[C@H]1O[C@H](CO)[C@@H](O)[C@H](O)[C@@H]1O[C@H]1O[C@H](CO[C@H]2O[C@H](CO)[C@H](O[C@@H]3O[C@H](C(=O)[O-])[C@@H](O[C@H]4O[C@H](CO)[C@@H](O)[C@H]4O)[C@H](O)[C@H]3O)[C@H](O)[C@H]2O)[C@@H](O)[C@H](O)[C@@H]1O
- H(+) (MNXM1; mnx:PROTON), H, charge 1, SMILES [H+]
- a nucleoside diphosphate (MNXM735701; metacycM:Nucleoside-Diphosphates), C5H7O9P2*2, charge -3, SMILES [*][C@@H]1[C@H](O)[C@@H](COP(=O)([O-])OP(=O)([O-])[O-])O[C@H]1[*]
EC numbers: 2.4.1

The same reaction in each source database:
- MetaCyc RXN-22173: an NDP-D-ribose + beta-D-GlcA-(1->4)-alpha-D-Gal-(1->6)-alpha-D-Man-(1->2)-alpha-D-Man-(1->3)-alpha-D-GalNAc-PP-Und => a nucleoside diphosphate + beta-D-Ribf-(1->4)-beta-D-GlcA-(1->4)-alpha-D-Gal-(1->6)-alpha-D-Man-(1->2)-alpha-D-Man-(1->3)-alpha-D-GalNAc-PP-Und + H+
